Complex: Pik3cb-Pik3r1 complex
Organism: Mus musculus
Source: CORUM 5.0

Subunits:
- Pik3cb
- Pik3r1